Reaction: Aliphatic oxo acid + Amino acid = 2-Oxo acid + Homoamino acid
Not balanced or not checked.
Compounds:
- Aliphatic oxo acid (MNXM4471; chebi:80996), C3H3O3*, charge 0, SMILES [*]CC(=O)C(=O)O
- Amino acid (MNXM735848; seedM:cpd11612), C2H4NO2*, charge 0, SMILES [*]C([NH3+])C(=O)[O-]
- 2-Oxo acid (MNXM730326; seedM:cpd11625), C2O3*, charge -1, SMILES [*]C(=O)C(=O)[O-]
- Homoamino acid (MNXM7436; chebi:80997), C3H6NO2*, charge 0, SMILES [*]CC(N)C(=O)O

The same reaction in each source database:
- ModelSEED: Amino acid + Aliphatic oxo acid = 2-Oxo acid + Homoamino acid

Names: amino acid:2-oxo-acid aminotransferase; R08683
EC numbers: 2.6.1.-
Source identifiers: ModelSEED rxn14037
MetaNetX MNXR150384
